Acquisition of iron / Other

Organism: Bacillus subtilis 168
Source: SubtiWiki functional category

Parent categories: Cellular processes > Homeostasis > Acquisition of iron

Genes and their functions:
- besA (BSU_32010): iron acquisition
   product: ferri-bacillibactin esterase
   reaction: catalyses ferri-bacillibactin hydrolysis leading to cytosolic iron release [PMID 28283524]
   localization: cytoplasm (according to UniProt)
- btr (BSU_01640): regulation of iron acquisition
   product: transcription activator (AraC family)
   reaction: binding of a direct repeat in the feuA promoter region and transcription activation of the feuA-feuB-feuC-ybbA operon in the presence of bacillibactin or enterobactin [PMID 17725565, 22210890]
   cofactors: enterobactin, bacillibactin (co-activators) [PMID 17725565]
   effectors: enterobactin, bacillibactin (co-activators) [PMID 17725565]
- cypX (BSU_35060): biosynthesis of the extracellular iron chelator pulcherrimin
   product: cytochrome P450, cyclo-l-leucyl-l-leucyl dipeptide oxidase
   reaction: implicated in the three-step oxidative transformation of the diketopiperazine cyclo-l-leucyl-l-leucyl into pulcherriminic acid [PMID 20690619]; cyclo(L-leucyl-L-leucyl) + 4 H+ + 3 O2 + 6 reduced [2Fe-2S]-[ferredoxin] => 4 H2O + 6 oxidized [2Fe-2S]-[ferredoxin] + pulcherriminic acid (according to UniProt)
- dhbA (BSU_32000): biosynthesis of the siderophore bacillibactin
   product: 2,3-dihydro-2,3-dihydroxybenzoate dehydrogenase
   EC: 1.3.1.28
   reaction: (2S,3S)-2,3-dihydroxy-2,3-dihydrobenzoate + NAD+ => 2,3-dihydroxybenzoate + H+ + NADH (according to UniProt)
   localization: cytoplasm (according to Swiss-Prot)
- dhbB (BSU_31970): biosynthesis of the siderophore bacillibactin
   product: isochorismatase
   EC: 3.3.2.1
   reaction: Isochorismate + H2O => 2,3-dihydroxy-2,3-dihydrobenzoate + pyruvate (according to UniProt)
- dhbC (BSU_31990): biosynthesis of the siderophore bacillibactin
   product: isochorismate synthase
   EC: 5.4.4.2
   reaction: Chorismate => isochorismate (according to UniProt)
   modification: phosphorylation on Ser-271 [PMID 17218307]
- dhbE (BSU_31980): biosynthesis of the siderophore bacillibactin
   product: 2,3-dihydroxybenzoate-AMP ligase (enterobactin synthetase component E)
   localization: cytoplasm (according to Swiss-Prot)
- dhbF (BSU_31960): biosynthesis of the siderophore bacillibactin
   modification: phosphorylation on Ser-988 AND Ser-996 [PMID 17218307]
   localization: membrane [PMID 18763711]
- dps (BSU_30650): iron storage, survival of of stress conditions
   product: mini-ferritin
- fbpA (BSU_04536): RNA chaperone
   product: fur-regulated basic protein, acts as RNA chaperone for fsrA
- fbpB (BSU_04530): RNA chaperone
   product: fur-regulated basic protein, acts as RNA chaperone for fsrA, response to iron limitation
- fbpC
- fpa (BSU_14840): control of iron homeostasis
   product: fur protein antirepressor
   reaction: binds Fe(II) [PMID 39440976]; binds fur in the absence of iron to inhibit its DNA-binding activity and to induce genes of the Fur regulon for the Acquisition of iron [PMID 39251624]
   essential: yes
- fur (BSU_23520): regulation of iron homoeostasis
   product: transcriptional repressor Fur family
   reaction: binds promoter regions of genes and operons of the Fur regulon to repress or stimulate transcription of the target genes [PMID 39251624]
   effectors: DNA binding activity (repression) is triggered in the presence of Fe2+ [PMID 23057863]; in the absence of Fe2+, apo-fpa binds to fur and prevents its activity [PMID 39251624]
   localization: cytoplasm (according to Swiss-Prot)
- hmoA (BSU_07150): degradation of heme
   product: heme monooxygenase
   reaction: binds hemin in vitro with ~1:1 stoichiometry and degrades hemin in the presence of an electron donor [PMID 21873409]; heme b + 3 O2 + 3 reduced [NADPH—hemoprotein reductase] => biliverdin IXα + CO + Fe2+ + H+ + 3 H2O + 3 oxidized [NADPH—hemoprotein reductase] (according to UniProt)
   localization: cytoplasm (according to Swiss-Prot)
- hmoB (BSU_10100): degradation of heme, acquisition of iron
   product: heme monooxygenase
   reaction: binds hemin in vitro with ~1:1 stoichiometry and degrade hemin in the presence of an electron donor [PMID 21873409]; heme b + 3 O2 + 3 reduced [NADPH—hemoprotein reductase] => biliverdin IXα + CO + Fe2+ + H+ + 3 H2O + 3 oxidized [NADPH—hemoprotein reductase] (according to UniProt)
- mrgA (BSU_32990): iron storage,
   product: mini-ferritin, DNA-binding stress protein
   reaction: forms highly stable, multimeric protein-DNA complexes which protect against oxidative killing
   cofactors: contains an iron-sulfur cluster
- pchR (BSU_35080): control of pulcherriminic acid biosynthesis
   product: transcription factor (MarR family)
   reaction: binds to the promoter region of the yvmC-cypK operon to prevent its expression [PMID 40595503]
   effectors: pulcherriminic acid in complex with Fe(3+) acts as molecular inducer [PMID 40595503]
- ybbA (BSU_01600): iron acquisition from enterobactin [PMID 28283524]
   product: enterobactin esterase [PMID 28283524]
- ymfD (BSU_16825): iron acquisition
   product: bacillibactin exporter
   localization: cell membrane (according to UniProt)
- ytpQ (BSU_29830): maybe involved in iron homeostasis
   product: putative alternative coproporphyrinogen III oxidase
   reaction: coproporphyrinogen III => coproporphyrin III [PMID 38544863]
- yvmA (BSU_35090): biosynthesis of the extracellular iron chelator pulcherrimin
   product: pulcherriminic acid exporter
   reaction: export of pulcherriminic acid [PMID 37468524]
   localization: cell membrane (according to UniProt)
- yvmC (BSU_35070): biosynthesis of the extracellular iron chelator pulcherrimin
   product: cyclodipeptide synthase
   reaction: synthesis of the cyclic dipeptide cyclo-L-leucyl-L-leucyl with the corresponding charged tRNAs as substrates in an ATP-dependent manner [PMID 19430487]; 2 L-leucyl-tRNALeu => cyclo(L-leucyl-L-leucyl) + 2 H+ + 2 tRNALeu (according to UniProt)
